1-oleoyl-2-acyl-glycerolipids (cpd36827) in ModelSEED biochemistry

formula C22H38O5R2, charge 0; SMILES *OC[C@@H](COC(=O)CCCCCCC/C=C\CCCCCCCC)OC(*)=O

Synonyms: 1-[(9Z)-octadecenoyl]-2-acylglycerolipid; 1-[(9Z)-octadecenoyl]-2-acylglycerolipids; 1-oleoyl-2-acylglycerolipids; a 1-[(9Z)-octadecenoyl]-2-acyl-glycerolipid; a 1-oleoyl 2-acyl-[glycerolipid]

MetaCyc 1-oleoyl-2-acyl-glycerolipids; ChEBI 87008

Formed in:
- O2 + 2 H+ + 2 Reduced-ferredoxins + 1-stearoyl-2-acyl-glycerolipids <=> 2 H2O + 2 Oxidized-ferredoxins + 1-oleoyl-2-acyl-glycerolipids (rxn46936)
- O2 + 2 H+ + 1-stearoyl-2-acyl-glycerolipids + 2 reduced [2Fe-2S]-[ferredoxin] <=> 2 H2O + 1-oleoyl-2-acyl-glycerolipids + 2 oxidized [2Fe-2S]-[ferredoxin] (rxn52344)
Consumed in:
- O2 + 2 H+ + 2 Reduced-ferredoxins + 1-oleoyl-2-acyl-glycerolipids <=> 2 H2O + 2 Oxidized-ferredoxins + 1-Linoleoyl-2-acyl-glycerolipids (rxn46139, EC 1.14.19.45)
- O2 + 2 H+ + 1-oleoyl-2-acyl-glycerolipids + 2 reduced [2Fe-2S]-[ferredoxin] <=> 2 H2O + 1-Linoleoyl-2-acyl-glycerolipids + 2 oxidized [2Fe-2S]-[ferredoxin] (rxn52345)